FUBP3 (far upstream element (FUSE) binding protein 3)
Signalling relations curated in SPIKE. Organism: Homo sapiens.

Upstream: ATM regulates (effect not stated) FUBP3 by phosphorylation [Matsuoka 2007, PMID 17525332]
Interacts with: QKI (IP) [PMID 16713569]; GRB2 [PMID 17474147]